Targets of SPT6
Saccharomyces cerevisiae S288C, Saccharomyces Genome Database

Regulator gene: YGR116W, chromatin-remodeling histone chaperone SPT6

Targets (230):
- YBL028C, ribosome biogenesis protein: chromatin immunoprecipitation-chip, cellular response to heat
- ILS1 (YBL076C), isoleucine--tRNA ligase ILS1: chromatin immunoprecipitation-chip, cellular response to heat
- REG2 (YBR050C), protein phosphatase regulator REG2: chromatin immunoprecipitation-chip, cellular response to heat
- RFS1 (YBR052C), flavodoxin-like fold family protein: chromatin immunoprecipitation-chip, cellular response to heat
- ALG14 (YBR070C), N-acetylglucosaminyldiphosphodolichol N-acetylglucosaminyltransferase anchoring subunit ALG14: chromatin immunoprecipitation-chip, cellular response to heat
- YBR071W, uncharacterized protein: chromatin immunoprecipitation-chip, cellular response to heat
- YBR072C-A, uncharacterized protein: chromatin immunoprecipitation-chip, cellular response to heat
- RDH54 (YBR073W), DNA-dependent ATPase RDH54: chromatin immunoprecipitation-chip, cellular response to heat
- UBC4 (YBR082C), E2 ubiquitin-conjugating protein UBC4: chromatin immunoprecipitation-chip, cellular response to heat
- YBR085C-A, uncharacterized protein: chromatin immunoprecipitation-chip, cellular response to heat
- FES1 (YBR101C), Hsp70 nucleotide exchange factor FES1: chromatin immunoprecipitation-chip, cellular response to heat
- EXO84 (YBR102C), exocyst subunit EXO84: chromatin immunoprecipitation-chip, cellular response to heat
- TEF2 (YBR118W), translation elongation factor EF-1 alpha: chromatin immunoprecipitation-chip, cellular response to heat
- PTC4 (YBR125C), type 2C protein phosphatase PTC4: chromatin immunoprecipitation-chip, cellular response to heat
- YBR182C-A, uncharacterized protein: chromatin immunoprecipitation-chip, cellular response to heat
- COS111 (YBR203W), Cos111p: chromatin immunoprecipitation-chip, cellular response to heat
- ARO4 (YBR249C), 3-deoxy-7-phosphoheptulonate synthase ARO4: chromatin immunoprecipitation-chip, cellular response to heat
- GID7 (YCL039W), glucose-induced degradation complex subunit GID7: chromatin immunoprecipitation-chip, cellular response to heat
- GLK1 (YCL040W), glucokinase: chromatin immunoprecipitation-chip, cellular response to heat
- ADP1 (YCR011C), putative ATP-dependent permease ADP1: chromatin immunoprecipitation-chip, cellular response to heat
- PGK1 (YCR012W), phosphoglycerate kinase: chromatin immunoprecipitation-chip, cellular response to heat
- TVS1 (YCR061W), Tvs1p: chromatin immunoprecipitation-chip, cellular response to heat
- RPT2 (YDL007W), proteasome regulatory particle base subunit RPT2: chromatin immunoprecipitation-chip, cellular response to heat
- RPN4 (YDL020C), stress-regulated transcription factor RPN4: chromatin immunoprecipitation-chip, cellular response to heat
- GPD1 (YDL022W), glycerol-3-phosphate dehydrogenase (NAD(+)) GPD1: chromatin immunoprecipitation-chip, cellular response to heat
- HNT1 (YDL125C), adenosine 5'-monophosphoramidase: chromatin immunoprecipitation-chip, cellular response to heat
- GGC1 (YDL198C), Ggc1p: chromatin immunoprecipitation-chip, cellular response to heat
- YDR003W-A, uncharacterized protein: chromatin immunoprecipitation-chip, cellular response to heat
- RAD57 (YDR004W), putative DNA-dependent ATPase RAD57: chromatin immunoprecipitation-chip, cellular response to heat
- MLG1 (YDR018C), putative acyltransferase: chromatin immunoprecipitation-chip, cellular response to heat
- YDR034C-A, uncharacterized protein: chromatin immunoprecipitation-chip, cellular response to heat
- YDR034C-D, gag-pol fusion protein: chromatin immunoprecipitation-chip, cellular response to heat
- CPP3 (YDR034W-B), cysteine-rich palmitoylated domain-containing protein CPP3: chromatin immunoprecipitation-chip, cellular response to heat
- ARO3 (YDR035W), 3-deoxy-7-phosphoheptulonate synthase ARO3: chromatin immunoprecipitation-chip, cellular response to heat
- ENA1 (YDR040C), Na(+)/Li(+)-exporting P-type ATPase ENA1: chromatin immunoprecipitation-chip, cellular response to heat
- TPI1 (YDR050C), triose-phosphate isomerase TPI1: chromatin immunoprecipitation-chip, cellular response to heat
- SED1 (YDR077W), Sed1p: chromatin immunoprecipitation-chip, cellular response to heat
- ENT5 (YDR153C), Ent5p: chromatin immunoprecipitation-chip, cellular response to heat
- RPA14 (YDR156W), DNA-directed RNA polymerase I subunit RPA14: chromatin immunoprecipitation-chip, cellular response to heat
- HSP42 (YDR171W), heat shock protein HSP42: chromatin immunoprecipitation-chip, cellular response to heat
- SUP35 (YDR172W), translation termination factor GTPase eRF3: chromatin immunoprecipitation-chip, cellular response to heat
- AHA1 (YDR214W), Aha1p: chromatin immunoprecipitation-chip, cellular response to heat
- RKM4 (YDR257C), ribosomal lysine N-methyltransferase: chromatin immunoprecipitation-chip, cellular response to heat
- HSP78 (YDR258C), chaperone ATPase HSP78: chromatin immunoprecipitation-chip, cellular response to heat
- YDR262W, uncharacterized protein: chromatin immunoprecipitation-chip, cellular response to heat
- GIC2 (YDR309C), Gic2p: chromatin immunoprecipitation-chip, cellular response to heat
- HXT3 (YDR345C), hexose transporter HXT3: chromatin immunoprecipitation-chip, cellular response to heat
- SDH6 (YDR379C-A), Sdh6p: chromatin immunoprecipitation-chip, cellular response to heat
- ARO10 (YDR380W), phenylpyruvate decarboxylase ARO10: chromatin immunoprecipitation-chip, cellular response to heat
- YRA1 (YDR381W), RNA-binding protein YRA1: chromatin immunoprecipitation-chip, cellular response to heat
- PMP2 (YEL017C-A), proteolipid ATPase: chromatin immunoprecipitation-chip, cellular response to heat
- HYP2 (YEL034W), translation elongation factor eIF-5A: chromatin immunoprecipitation-chip, cellular response to heat
- SOM1 (YEL059C-A), Som1p: chromatin immunoprecipitation-chip, cellular response to heat
- PRB1 (YEL060C), proteinase B: chromatin immunoprecipitation-chip, cellular response to heat
- TIR1 (YER011W), GPI-anchored mannoprotein: chromatin immunoprecipitation-chip, cellular response to heat
- SRB4 (YER022W), Srb4p: chromatin immunoprecipitation-chip, cellular response to heat
- ZRG8 (YER033C), Zrg8p: chromatin immunoprecipitation-chip, cellular response to heat
- CEM1 (YER061C), fatty acid synthase CEM1: chromatin immunoprecipitation-chip, cellular response to heat
- IES5 (YER092W), Ies5p: chromatin immunoprecipitation-chip, cellular response to heat
- PUP3 (YER094C), proteasome core particle subunit beta 3: chromatin immunoprecipitation-chip, cellular response to heat
- UBP9 (YER098W), putative ubiquitin-specific protease UBP9: chromatin immunoprecipitation-chip, cellular response to heat
- SSA4 (YER103W), Hsp70 family chaperone SSA4: chromatin immunoprecipitation-chip, cellular response to heat
- RTT105 (YER104W), Rtt105p: chromatin immunoprecipitation-chip, cellular response to heat
- YER137C, uncharacterized protein: chromatin immunoprecipitation-chip, cellular response to heat
- GNA1 (YFL017C), glucosamine 6-phosphate N-acetyltransferase: chromatin immunoprecipitation-chip, cellular response to heat
- GYP8 (YFL027C), GTPase-activating protein GYP8: chromatin immunoprecipitation-chip, cellular response to heat
- AGX1 (YFL030W), alanine--glyoxylate transaminase: chromatin immunoprecipitation-chip, cellular response to heat
- DDI2 (YFL061W), cyanamide hydratase: chromatin immunoprecipitation-chip, cellular response to heat
- HXK1 (YFR053C), hexokinase 1: chromatin immunoprecipitation-chip, cellular response to heat
- PNC1 (YGL037C), nicotinamidase: chromatin immunoprecipitation-chip, cellular response to heat
- OCH1 (YGL038C), initiation-specific alpha-1,6-mannosyltransferase: chromatin immunoprecipitation-chip, cellular response to heat
- RIM8 (YGL045W), Rim8p: chromatin immunoprecipitation-chip, cellular response to heat
- ERV14 (YGL054C), cornichon family protein: chromatin immunoprecipitation-chip, cellular response to heat
- SDS23 (YGL056C), Sds23p: chromatin immunoprecipitation-chip, cellular response to heat
- MNP1 (YGL068W), mitochondrial 54S ribosomal protein bL12m MNP1: chromatin immunoprecipitation-chip, cellular response to heat
- MTL1 (YGR023W), Mtl1p: chromatin immunoprecipitation-chip, cellular response to heat
- MSP1 (YGR028W), protein-degrading AAA family ATPase MSP1: chromatin immunoprecipitation-chip, cellular response to heat
- GSC2 (YGR032W), 1,3-beta-glucan synthase GSC2: chromatin immunoprecipitation-chip, cellular response to heat
- VPS62 (YGR141W), Vps62p: chromatin immunoprecipitation-chip, cellular response to heat
- BTN2 (YGR142W), Btn2p: chromatin immunoprecipitation-chip, cellular response to heat
- RTS3 (YGR161C), Rts3p: chromatin immunoprecipitation-chip, cellular response to heat
- TDH3 (YGR192C), glyceraldehyde-3-phosphate dehydrogenase (phosphorylating) TDH3: chromatin immunoprecipitation-chip, cellular response to heat
- XKS1 (YGR194C), xylulokinase: chromatin immunoprecipitation-chip, cellular response to heat
- TRX2 (YGR209C), thioredoxin TRX2: chromatin immunoprecipitation-chip, cellular response to heat
- YGR210C, uncharacterized protein: chromatin immunoprecipitation-chip, cellular response to heat
- ZPR1 (YGR211W), zinc finger-containing protein ZPR1: chromatin immunoprecipitation-chip, cellular response to heat
- SLI1 (YGR212W), N-acetyltransferase: chromatin immunoprecipitation-chip, cellular response to heat
- RIE1 (YGR250C), Rie1p: chromatin immunoprecipitation-chip, cellular response to heat
- COQ6 (YGR255C), putative N,N-dimethylaniline monooxygenase COQ6: chromatin immunoprecipitation-chip, cellular response to heat
- COS6 (YGR295C), Cos6p: chromatin immunoprecipitation-chip, cellular response to heat
- YHL008C, uncharacterized protein: chromatin immunoprecipitation-chip, cellular response to heat
- YHI9 (YHR029C), Yhi9p: chromatin immunoprecipitation-chip, cellular response to heat
- SMF2 (YHR050W), divalent metal ion transporter SMF2: chromatin immunoprecipitation-chip, cellular response to heat
- YHR054C, uncharacterized protein: chromatin immunoprecipitation-chip, cellular response to heat
- SAM35 (YHR083W), SAM complex subunit SAM35: chromatin immunoprecipitation-chip, cellular response to heat
- RPF1 (YHR088W), rRNA-binding ribosome biosynthesis protein RPF1: chromatin immunoprecipitation-chip, cellular response to heat
- GRE3 (YHR104W), trifunctional aldehyde reductase/xylose reductase/glucose 1-dehydrogenase (NADP(+)): chromatin immunoprecipitation-chip, cellular response to heat
- YPT35 (YHR105W), Ypt35p: chromatin immunoprecipitation-chip, cellular response to heat
- YHR138C, uncharacterized protein: chromatin immunoprecipitation-chip, cellular response to heat
- LIN1 (YHR156C), U5 snRNP complex subunit LIN1: chromatin immunoprecipitation-chip, cellular response to heat
- REC104 (YHR157W), Rec104p: chromatin immunoprecipitation-chip, cellular response to heat
- TIM44 (YIL022W), protein translocase subunit TIM44: chromatin immunoprecipitation-chip, cellular response to heat
- HIS5 (YIL116W), histidinol-phosphate transaminase: chromatin immunoprecipitation-chip, cellular response to heat
- RPL16A (YIL133C), 60S ribosomal protein uL13 RPL16A: chromatin immunoprecipitation-chip, cellular response to heat
- YIR018C-A, uncharacterized protein: chromatin immunoprecipitation-chip, cellular response to heat
- RNR2 (YJL026W), ribonucleotide-diphosphate reductase subunit RNR2: chromatin immunoprecipitation-chip, cellular response to heat
- HCA4 (YJL033W), RNA-dependent ATPase HCA4: chromatin immunoprecipitation-chip, cellular response to heat
- KAR2 (YJL034W), Hsp70 family ATPase KAR2: chromatin immunoprecipitation-chip, cellular response to heat
- ARG3 (YJL088W), ornithine carbamoyltransferase: chromatin immunoprecipitation-chip, cellular response to heat
- DPI8 (YJL133C-A), Dpi8p: chromatin immunoprecipitation-chip, cellular response to heat
- RPS21B (YJL136C), 40S ribosomal protein eS21 RPS21B: chromatin immunoprecipitation-chip, cellular response to heat
- YAK1 (YJL141C), serine/threonine protein kinase YAK1: chromatin immunoprecipitation-chip, cellular response to heat
- TIM17 (YJL143W), protein transporter TIM17: chromatin immunoprecipitation-chip, cellular response to heat
- ROQ1 (YJL144W), Roq1p: chromatin immunoprecipitation-chip, cellular response to heat
- HSP150 (YJL159W), heat shock protein HSP150: chromatin immunoprecipitation-chip, cellular response to heat
- PEX2 (YJL210W), ubiquitin-protein ligase peroxin 2: chromatin immunoprecipitation-chip, cellular response to heat
- OPT1 (YJL212C), oligopeptide transporter OPT1: chromatin immunoprecipitation-chip, cellular response to heat
- YJL213W, uncharacterized protein: chromatin immunoprecipitation-chip, cellular response to heat
- VPS55 (YJR044C), Vps55p: chromatin immunoprecipitation-chip, cellular response to heat
- SSC1 (YJR045C), Hsp70 family ATPase SSC1: chromatin immunoprecipitation-chip, cellular response to heat
- TAH11 (YJR046W), Tah11p: chromatin immunoprecipitation-chip, cellular response to heat
- YJR079W, uncharacterized protein: chromatin immunoprecipitation-chip, cellular response to heat
- RSM26 (YJR101W), mitochondrial 37S ribosomal protein mS42 RSM26: chromatin immunoprecipitation-chip, cellular response to heat
- SOD1 (YJR104C), superoxide dismutase SOD1: chromatin immunoprecipitation-chip, cellular response to heat
- ADO1 (YJR105W), adenosine kinase: chromatin immunoprecipitation-chip, cellular response to heat
- AIM26 (YKL037W), Aim26p: chromatin immunoprecipitation-chip, cellular response to heat
- YJU2 (YKL095W), mRNA splicing protein YJU2: chromatin immunoprecipitation-chip, cellular response to heat
- GFA1 (YKL104C), glutamine--fructose-6-phosphate transaminase (isomerizing) GFA1: chromatin immunoprecipitation-chip, cellular response to heat
- AVT3 (YKL146W), Avt3p: chromatin immunoprecipitation-chip, cellular response to heat
- SDH1 (YKL148C), succinate dehydrogenase flavoprotein subunit SDH1: chromatin immunoprecipitation-chip, cellular response to heat
- PIR1 (YKL164C), beta-1,3-glucan linked protein: chromatin immunoprecipitation-chip, cellular response to heat
- MCD4 (YKL165C), mannose-ethanolamine phosphotransferase MCD4: chromatin immunoprecipitation-chip, cellular response to heat
- COY1 (YKL179C), CCAAT displacement transcription factor COY1: chromatin immunoprecipitation-chip, cellular response to heat
- POM33 (YLL023C), nucleoporin POM33: chromatin immunoprecipitation-chip, cellular response to heat
- HSP104 (YLL026W), chaperone ATPase HSP104: chromatin immunoprecipitation-chip, cellular response to heat
- ISA1 (YLL027W), Fe-binding Fe/S cluster assembly protein ISA1: chromatin immunoprecipitation-chip, cellular response to heat
- UBI4 (YLL039C), ubiquitin: chromatin immunoprecipitation-chip, cellular response to heat
- VPS13 (YLL040C), membrane morphogenesis protein VPS13: chromatin immunoprecipitation-chip, cellular response to heat
- YLR108C, uncharacterized protein: chromatin immunoprecipitation-chip, cellular response to heat
- CCW12 (YLR110C), Ccw12p: chromatin immunoprecipitation-chip, cellular response to heat
- UPS1 (YLR193C), Ups1p: chromatin immunoprecipitation-chip, cellular response to heat
- CDC123 (YLR215C), cell proliferation protein CDC123: chromatin immunoprecipitation-chip, cellular response to heat
- CPR6 (YLR216C), peptidylprolyl isomerase CPR6: chromatin immunoprecipitation-chip, cellular response to heat
- COA4 (YLR218C), Coa4p: chromatin immunoprecipitation-chip, cellular response to heat
- MSC3 (YLR219W), Msc3p: chromatin immunoprecipitation-chip, cellular response to heat
- CCC1 (YLR220W), Ccc1p: chromatin immunoprecipitation-chip, cellular response to heat
- ADY4 (YLR227C), Ady4p: chromatin immunoprecipitation-chip, cellular response to heat
- HSP60 (YLR259C), chaperone ATPase HSP60: chromatin immunoprecipitation-chip, cellular response to heat
- LCB5 (YLR260W), sphinganine kinase LCB5: chromatin immunoprecipitation-chip, cellular response to heat
- PDR8 (YLR266C), Pdr8p: chromatin immunoprecipitation-chip, cellular response to heat
- ACO1 (YLR304C), aconitate hydratase ACO1: chromatin immunoprecipitation-chip, cellular response to heat
- CAR2 (YLR438W), ornithine-oxo-acid transaminase: chromatin immunoprecipitation-chip, cellular response to heat
- YML003W, uncharacterized protein: chromatin immunoprecipitation-chip, cellular response to heat
- VPS71 (YML041C), Vps71p: chromatin immunoprecipitation-chip, cellular response to heat
- YML053C, uncharacterized protein: chromatin immunoprecipitation-chip, cellular response to heat
- UFO1 (YML088W), SCF ubiquitin ligase complex subunit UFO1: chromatin immunoprecipitation-chip, cellular response to heat
- TSL1 (YML100W), trehalose 6-phosphate synthase/phosphatase complex subunit: chromatin immunoprecipitation-chip, cellular response to heat
- NDI1 (YML120C), NADH-ubiquinone reductase (H(+)-translocating) NDI1: chromatin immunoprecipitation-chip, cellular response to heat
- ERO1 (YML130C), ER oxidoreductin: chromatin immunoprecipitation-chip, cellular response to heat
- ADI1 (YMR009W), acireductone dioxygenase (Ni2+-requiring): chromatin immunoprecipitation-chip, cellular response to heat
- CLU1 (YMR012W), translation initiation factor 3 subunit CLU1: chromatin immunoprecipitation-chip, cellular response to heat
- EIS1 (YMR031C), Eis1p: chromatin immunoprecipitation-chip, cellular response to heat
- HOF1 (YMR032W), formin-binding protein HOF1: chromatin immunoprecipitation-chip, cellular response to heat
- YET2 (YMR040W), Yet2p: chromatin immunoprecipitation-chip, cellular response to heat
- ARA2 (YMR041C), D-arabinose 1-dehydrogenase (NAD(P)(+)) ARA2: chromatin immunoprecipitation-chip, cellular response to heat
- FAR3 (YMR052W), Far3p: chromatin immunoprecipitation-chip, cellular response to heat
- AAC1 (YMR056C), ADP/ATP carrier protein AAC1: chromatin immunoprecipitation-chip, cellular response to heat
- NAT4 (YMR069W), N-terminal L-serine N(alpha)-acetyltransferase NatD: chromatin immunoprecipitation-chip, cellular response to heat
- HSC82 (YMR186W), Hsp90 family chaperone HSC82: chromatin immunoprecipitation-chip, cellular response to heat
- GCV2 (YMR189W), glycine decarboxylase subunit P: chromatin immunoprecipitation-chip, cellular response to heat
- YMR209C, uncharacterized protein: chromatin immunoprecipitation-chip, cellular response to heat
- GAD1 (YMR250W), glutamate decarboxylase GAD1: chromatin immunoprecipitation-chip, cellular response to heat
- GTO3 (YMR251W), omega-class glutathione transferase: chromatin immunoprecipitation-chip, cellular response to heat
- HOR7 (YMR251W-A), Hor7p: chromatin immunoprecipitation-chip, cellular response to heat
- YKU70 (YMR284W), ATP-dependent DNA helicase YKU70: chromatin immunoprecipitation-chip, cellular response to heat
- YMR315W-A, uncharacterized protein: chromatin immunoprecipitation-chip, cellular response to heat
- DIA1 (YMR316W), Dia1p: chromatin immunoprecipitation-chip, cellular response to heat
- LST8 (YNL006W), TOR complex subunit LST8: chromatin immunoprecipitation-chip, cellular response to heat
- ASI3 (YNL008C), putative ubiquitin-protein ligase ASI3: chromatin immunoprecipitation-chip, cellular response to heat
- YDJ1 (YNL064C), type I HSP40 co-chaperone YDJ1: chromatin immunoprecipitation-chip, cellular response to heat
- MKS1 (YNL076W), Mks1p: chromatin immunoprecipitation-chip, cellular response to heat
- APJ1 (YNL077W), Apj1p: chromatin immunoprecipitation-chip, cellular response to heat
- TPM1 (YNL079C), tropomyosin TPM1: chromatin immunoprecipitation-chip, cellular response to heat
- SAL1 (YNL083W), Ca(2+)-binding ATP:ADP antiporter SAL1: chromatin immunoprecipitation-chip, cellular response to heat
- END3 (YNL084C), End3p: chromatin immunoprecipitation-chip, cellular response to heat
- ESBP6 (YNL125C), Esbp6p: chromatin immunoprecipitation-chip, cellular response to heat
- RIO2 (YNL207W), protein kinase RIO2: chromatin immunoprecipitation-chip, cellular response to heat
- YNR068C, uncharacterized protein: chromatin immunoprecipitation-chip, cellular response to heat
- BSC5 (YNR069C), Bsc5p: chromatin immunoprecipitation-chip, cellular response to heat
- LAG2 (YOL025W), Lag2p: chromatin immunoprecipitation-chip, cellular response to heat
- OPI10 (YOL032W), Opi10p: chromatin immunoprecipitation-chip, cellular response to heat
- PSH1 (YOL054W), ubiquitin-protein ligase PSH1: chromatin immunoprecipitation-chip, cellular response to heat
- IRA2 (YOL081W), Ras GTPase activating protein IRA2: chromatin immunoprecipitation-chip, cellular response to heat
- ADH1 (YOL086C), alcohol dehydrogenase ADH1: chromatin immunoprecipitation-chip, cellular response to heat
- DCP1 (YOL149W), Dcp1p: chromatin immunoprecipitation-chip, cellular response to heat
- TSR3 (YOR006C), ribosome biogenesis protein TSR3: chromatin immunoprecipitation-chip, cellular response to heat
- SGT2 (YOR007C), Sgt2p: chromatin immunoprecipitation-chip, cellular response to heat
- HSP10 (YOR020C), Hsp10p: chromatin immunoprecipitation-chip, cellular response to heat
- MCO10 (YOR020W-A), Mco10p: chromatin immunoprecipitation-chip, cellular response to heat
- STI1 (YOR027W), Hsp90 cochaperone STI1: chromatin immunoprecipitation-chip, cellular response to heat
- ETT1 (YOR051C), Ett1p: chromatin immunoprecipitation-chip, cellular response to heat
- TMC1 (YOR052C), Tmc1p: chromatin immunoprecipitation-chip, cellular response to heat
- SGO1 (YOR073W), Sgo1p: chromatin immunoprecipitation-chip, cellular response to heat
- OST2 (YOR103C), dolichyl-diphosphooligosaccharide-protein glycotransferase: chromatin immunoprecipitation-chip, cellular response to heat
- BAG7 (YOR134W), GTPase-activating protein BAG7: chromatin immunoprecipitation-chip, cellular response to heat
- IDH2 (YOR136W), isocitrate dehydrogenase (NAD(+)) IDH2: chromatin immunoprecipitation-chip, cellular response to heat
- PDR5 (YOR153W), ATP-binding cassette multidrug transporter PDR5: chromatin immunoprecipitation-chip, cellular response to heat
- NFI1 (YOR156C), SUMO ligase NFI1: chromatin immunoprecipitation-chip, cellular response to heat
- PEX27 (YOR193W), Pex27p: chromatin immunoprecipitation-chip, cellular response to heat
- YOR268C, uncharacterized protein: chromatin immunoprecipitation-chip, cellular response to heat
- PAC1 (YOR269W), Pac1p: chromatin immunoprecipitation-chip, cellular response to heat
- TPO4 (YOR273C), Tpo4p: chromatin immunoprecipitation-chip, cellular response to heat
- MBF1 (YOR298C-A), multiprotein-bridging factor 1: chromatin immunoprecipitation-chip, cellular response to heat
- AMF1 (YOR378W), Amf1p: chromatin immunoprecipitation-chip, cellular response to heat
- YOR389W, uncharacterized protein: chromatin immunoprecipitation-chip, cellular response to heat
- LGE1 (YPL055C), Lge1p: chromatin immunoprecipitation-chip, cellular response to heat
- PEX25 (YPL112C), Pex25p: chromatin immunoprecipitation-chip, cellular response to heat
- COA2 (YPL189C-A), Coa2p: chromatin immunoprecipitation-chip, cellular response to heat
- CET1 (YPL228W), polynucleotide 5'-phosphatase: chromatin immunoprecipitation-chip, cellular response to heat
- SUI3 (YPL237W), translation initiation factor eIF2 subunit beta: chromatin immunoprecipitation-chip, cellular response to heat
- YAR1 (YPL239W), Yar1p: chromatin immunoprecipitation-chip, cellular response to heat
- HSP82 (YPL240C), Hsp90 family chaperone HSP82: chromatin immunoprecipitation-chip, cellular response to heat
- CIN2 (YPL241C), GTPase-activating protein CIN2: chromatin immunoprecipitation-chip, cellular response to heat
- TKL1 (YPR074C), transketolase TKL1: chromatin immunoprecipitation-chip, cellular response to heat
- YPR148C, uncharacterized protein: chromatin immunoprecipitation-chip, cellular response to heat
- SUE1 (YPR151C), Sue1p: chromatin immunoprecipitation-chip, cellular response to heat
- URN1 (YPR152C), Urn1p: chromatin immunoprecipitation-chip, cellular response to heat
- MAY24 (YPR153W), May24p: chromatin immunoprecipitation-chip, cellular response to heat
- PIN3 (YPR154W), Pin3p: chromatin immunoprecipitation-chip, cellular response to heat
- CUR1 (YPR158W), Cur1p: chromatin immunoprecipitation-chip, cellular response to heat
